MNXR172500: reaction in the MetaNetX namespace

Reaction: KPR + NADP(+) = Enzyme-ligand complex
Not balanced or not checked.
Compounds:
- KPR (MNXM1099959; sabiorkM:30531)
- NADP(+) (MNXM5; chebi:58349), C21H25N7O17P3, charge -3, SMILES NC(=O)C1=CC=C[N+]([C@@H]2O[C@H](COP(=O)([O-])OP(=O)([O-])OC[C@H]3O[C@@H](N4C=NC5=C4N=CN=C5N)[C@H](OP(=O)([O-])[O-])[C@@H]3O)[C@@H](O)[C@H]2O)=C1
- Enzyme-ligand complex (MNXM162296; sabiorkM:29030)

The same reaction in each source database:
- SABIO-RK 14664: NADP+ + KPR = Enzyme-ligand complex
